Reaction: 2-Oxo-4-aminobutyrate (MNXM164154) + NH4(+) (MNXM729302) + H2O2 (MNXM732620) = O2 (MNXM735438) + L-2,4-diaminobutanoate (MNXM840) + H2O (WATER)
Mass and charge balanced.

The same reaction in each source database:
- SABIO-RK: H2O + O2 + L-2,4-Diaminobutanoate = NH3 + H2O2 + 2-Oxo-4-aminobutyrate

Names: L-amino-acid oxidase
EC numbers: 1.4.3.2 (L-amino-acid oxidase)
Source identifiers: SABIO-RK 9996
MetaNetX MNXR134180
